# hsa-miR-3975

Organism: Homo sapiens
Source: miRTarBase
Content: experimentally tested microRNA to target interactions; genes are those of the organism named

Weak evidence from HITS-CLIP, PMID 19536157 (1):
- ZBTB8A (zinc finger and BTB domain containing 8A)

Weak evidence from HITS-CLIP, PMID 23313552 (6):
- CD209 (CD209 molecule)
- HEXIM1 (HEXIM P-TEFb complex subunit 1)
- LIN9 (lin-9 DREAM MuvB core complex component)
- PLLP (plasmolipin)
- WNK1 (WNK lysine deficient protein kinase 1)
- ZNF33A (zinc finger protein 33A)

Weak evidence from HITS-CLIP, PMID 23706177 (1):
RFC2

Weak evidence from HITS-CLIP, PMID 23824327 (14):
ACAP2, ARL5A, BAZ2A, DSN1, GGCX, ICAM1, PLCE1, RBMS2, RHOF, RPH3AL, SNX9, TMEM239, UBXN2B, YIPF4

Weak evidence from HITS-CLIP, PMID 27418678 (1):
- CEP126 (centrosomal protein 126)

Weak evidence from PAR-CLIP, PMID 20371350 (5):
- DFFA (DNA fragmentation factor subunit alpha)
- DGAT2 (diacylglycerol O-acyltransferase 2)
- DNAH10OS (dynein axonemal heavy chain 10 opposite strand)
- CCNT1 (cyclin T1)
- ARHGDIA (Rho GDP dissociation inhibitor alpha)

Weak evidence from PAR-CLIP, PMID 21572407 (3):
- KIAA0408 (KIAA0408)
- SIGLEC9 (sialic acid binding Ig like lectin 9)
- SLC24A4 (solute carrier family 24 member 4)

Weak evidence from PAR-CLIP, PMID 22012620 (2):
- ZNF81 (zinc finger protein 81)
- TFCP2L1 (transcription factor CP2 like 1)

Weak evidence from PAR-CLIP, PMID 22100165 (9):
- ZNF774 (zinc finger protein 774)
- POFUT1 (protein O-fucosyltransferase 1)
- ALX1 (ALX homeobox 1)
- RIMS4 (regulating synaptic membrane exocytosis 4)
- GAGE1 (G antigen 1)
- CKS1B (CDC28 protein kinase regulatory subunit 1B)
- SSH3 (slingshot protein phosphatase 3)
- ZNF439 (zinc finger protein 439)
- PLEKHG4B (pleckstrin homology and RhoGEF domain containing G4B)

Weak evidence from PAR-CLIP, PMID 23446348 (4):
ESPL1, CSNK2A1, PYCARD, ACTG1

Weak evidence from PAR-CLIP, PMID 23592263 (18):
- ADM (adrenomedullin)
- CAND1 (cullin associated and neddylation dissociated 1)
- CRY2 (cryptochrome circadian regulator 2)
- DDN (dendrin)
- DVL3 (dishevelled segment polarity protein 3)
- EGF (epidermal growth factor)
- FAABTP (fatty acid amide binding transmembrane protein)
- KIAA1191 (KIAA1191)
- RFT1 (RFT1 glycolipid translocator homolog)
- SLC39A9 (solute carrier family 39 member 9)
- SMARCD1 (SWI/SNF related BAF chromatin remodeling complex subunit D1)
- SPOPL (speckle type BTB/POZ protein like)
- TAF1D (TATA-box binding protein associated factor, RNA polymerase I subunit D)
- TMBIM6 (transmembrane BAX inhibitor motif containing 6)
- TMEM214 (transmembrane protein 214)
- TSR1 (TSR1 ribosome maturation factor)
- TXNIP (thioredoxin interacting protein)
- URM1 (ubiquitin related modifier 1)

Weak evidence from PAR-CLIP, PMID 26701625 (9):
LMNB2, MSI2, NFIC, PRRC2B, RRAS, SETD7, TOLLIP, WDTC1, ZNF385A

Weak evidence from PAR-CLIP, PMID 27292025 (7):
- CLDN12 (claudin 12)
- QSOX1 (quiescin sulfhydryl oxidase 1)
- RMDN1 (regulator of microtubule dynamics 1)
- SMU1 (SMU1 DNA replication regulator and spliceosomal factor)
- TAMALIN (trafficking regulator and scaffold protein tamalin)
- TIPIN (TIMELESS interacting protein)
- ZCCHC4 (zinc finger CCHC-type containing 4)
